ADORA1: pathway-derived functional interactions
Reactome functional interaction network. Organism: Homo sapiens.

ADORA1 is acted on by [expression control] EGR1, EP300, NFKB1, RAD21, TCF12.
ADORA1 is functionally linked, without direction, to [same complex, shared input] GNAI1, GNAI2, GNAI3, GNAT3, GNB1, GNG2.
ADORA1 is inhibited by (-) [inhibition] GPSM1, GPSM3.